Pathway figure: Basic bacterial peptidoglycan biosynthesis pathway
Paper: Antibiotic Effects on Methicillin-Resistant Staphylococcus aureus Cytoplasmic Peptidoglycan Intermediate Levels and Evidence for Potential Metabolite Level Regulatory Loops. Harika Vemula, et al. Antimicrob Agents Chemother. 2017 Jun;61(6):e02253-16. PMC5444159, FIG 1
Text mining of the figure suggests these Homo sapiens genes: CAVIN4, TRIM54, PAEP

Caption: Basic bacterial peptidoglycan biosynthesis pathway. Most Gram-negative bacteria use meso-diaminopimelic acid in place of l-Lys (). In S. aureus, lipid I or lipid II is amidated on its γ-d-Glu (position 2) residue (), and a pentaglycine “bridge” is added to the Nε amino groups of Lys (position 3) in lipid II (, ). PEP, phosphoenolpyruvate; AEK, l-Ala-γ-d-Glu-l-Lys.
